Causal activity model. Organism: Homo sapiens.

1. hormone activity, enabled by UTS2 [PMID 10499587]
   input: UTS2R [PMID 10499587]
   occurs in: extracellular region [PMID 10499587]
   part of: G protein-coupled receptor signaling pathway (part of positive regulation of cardiac muscle cell contraction) [GO_REF:0000024]
   directly positively regulates (+) step 2 (UTS2R G protein-coupled receptor activity) [PMID 10499587]

2. G protein-coupled receptor activity, enabled by UTS2R [PMID 41062066]
   input: heterotrimeric G-protein complex [GO_REF:0000024]
   occurs in: plasma membrane (part of ventricular cardiac muscle cell) [PMID 27715446]
   part of: G protein-coupled receptor signaling pathway (part of positive regulation of cardiac muscle cell contraction) [PMID 41062066]
   directly positively regulates (+) step 3 (G-protein beta/gamma-subunit complex phosphatidylinositol 3-kinase activator activity) [PMID 41062066]

3. phosphatidylinositol 3-kinase activator activity, enabled by G-protein beta/gamma-subunit complex [PMID 25678708]
   occurs in: plasma membrane (part of ventricular cardiac muscle cell) [PMID 25678708]
   part of: G protein-coupled receptor signaling pathway (part of positive regulation of cardiac muscle cell contraction) [PMID 25678708]
   directly positively regulates (+) step 4 (phosphatidylinositol 3-kinase complex, class I 1-phosphatidylinositol-4,5-bisphosphate 3-kinase activity) [PMID 25678708]

4. 1-phosphatidylinositol-4,5-bisphosphate 3-kinase activity, enabled by phosphatidylinositol 3-kinase complex, class I [PMID 25678708]
   occurs in: plasma membrane (part of ventricular cardiac muscle cell) [PMID 25678708]
   part of: phosphatidylinositol-mediated signaling (part of positive regulation of cardiac muscle cell contraction) [PMID 25678708]
   indirectly positively regulates (+) step 5 (PRKCB calcium,diacylglycerol-dependent serine/threonine kinase activity) [PMID 25678708]

5. calcium,diacylglycerol-dependent serine/threonine kinase activity, enabled by PRKCB [PMID 25313067]
   occurs in: plasma membrane (part of ventricular cardiac muscle cell) [PMID 15632189, PMID 25678708]
   part of: protein kinase C signaling (part of positive regulation of cardiac muscle cell contraction) [PMID 20228790]
   is causally upstream of, positive effect (+) step 6 (L-type voltage-gated calcium channel complex high voltage-gated calcium channel activity) [GO_REF:0000024]

6. high voltage-gated calcium channel activity, enabled by L-type voltage-gated calcium channel complex [PMID 25678708]
   calcium(2+) (located in extracellular region) => calcium(2+) (located in cytosol) [GO_REF:0000036]
   occurs in: plasma membrane (part of ventricular cardiac muscle cell) [PMID 25678708]
   part of: calcium ion import across plasma membrane (part of positive regulation of cardiac muscle cell contraction) [PMID 25678708]

Gene products: PRKCB, UTS2, UTS2R

Model: Regulation of cardiomyocyte contraction by UTS2 (Human)